SynGO synapse annotation of Grik3
GO-CAM causal activity model. Organism: Mus musculus.
Rationale: Kainate receptor subunit Glur7 (=GRIK3) 22/11/2017 Pim Fig.1: "GluR7-Containing Presynaptic KARs Facilitate MF Short-Term Synaptic Plasticity" PPF is significantly reduced in GluR7-/- mice. PPF is a presynaptic phenomenon. Fig.2: "Long-Term Potentiation (LTP) Is Impaired in GluR7-/- Mice" Fig.3: "Subcellular localization and association of GluR6 and GluR7 subunits" Fig.4: "Properties of recombinant and native GluR7-containing KARs" - Based on integration of in vivo, PPI and heterologous expression data, the authors conclude that presynaptic modulation of SV release is mediated by GluR6/Glur7 heteromers. - The GluR6 KO animal has been demonstrated to display both pre and postsynaptic defects which overlaps with the conclusion of the primary paper of this ticket.. Experimental description: "Experiments were performed on parasaggital hippocampal slices from 14- to 21-day-old WT and GluR7-/- mice by using standard techniques (45)."

Annotated activities:
1. ligand-gated monoatomic ion channel activity involved in regulation of presynaptic membrane potential, enabled by Grik3 [PMID 17620617]
   occurs in: glutamatergic synapse (part of hippocampal formation) [PMID 17620617]

Gene products: Grik3